One subsystem of iS_1188, a genome-scale metabolic model of Shigella flexneri 2a str. 2457T: 39 reactions and 39 genes.

- N2-Acetyl-L-ornithine + H2O => Acetate + Ornithine in the cytosol. Acetylornithine deacetylase (EC 3.5.1.16, 3.5.1.14), encoded by argE [S3712].
- H+ + Ornithine => CO2 + Putrescine in the cytosol. Ornithine Decarboxylase (EC 4.1.1.17), encoded by speC [S3165].
- 2-Oxoglutarate + Putrescine => 4-Aminobutanal + L-Glutamate in the cytosol. Putrescine Transaminase (EC 2.6.1.29, 2.6.1.82), encoded by ygjG [S3320].
- 4-Aminobutanal + H2O + NAD+ => 4-Aminobutanoate + 2 H+ + NADH in the cytosol. Aminobutyraldehyde dehydrogenase (EC 1.2.1.19, 1.2.1.3, 1.2.1.-), encoded by S1905.
- 4-Aminobutanoate + 2-Oxoglutarate => L-Glutamate + Succinic semialdehyde in the cytosol. 4-aminobutyrate transaminase (EC 2.6.1.19), encoded by gabT [S2874] or goaG [S1389].
- Acetyl-CoA + L-Glutamate => N-Acetyl-L-glutamate + CoA + H+ in the cytosol. N-acetylglutamate synthase (EC 2.3.1.1), encoded by argA [S3026].
- N-Acetyl-L-glutamate + ATP => N-Acetyl-L-glutamyl 5-phosphate + ADP in the cytosol. Acetylglutamate kinase (EC 2.7.2.8), encoded by argB [S3710].
- N-Acetyl-L-glutamate 5-semialdehyde + NADP+ + Phosphate <=> N-Acetyl-L-glutamyl 5-phosphate + H+ + NADPH in the cytosol. N-acetyl-g-glutamyl-phosphate reductase (EC 1.2.1.38), encoded by argC [S3711].
- N2-Acetyl-L-ornithine + 2-Oxoglutarate <=> N-Acetyl-L-glutamate 5-semialdehyde + L-Glutamate in the cytosol. Acetylornithine transaminase (EC 2.6.1.11), encoded by astC or argD [S4385].
- N-Acetyl-L-glutamate 5-semialdehyde + H2O => Acetate + L-Glutamate 5-semialdehyde in the cytosol. N-acetylornithine deacetylase, encoded by argE [S3712].
- L-Glutamate 5-semialdehyde => 1-Pyrroline-5-carboxylate + H2O + H+ in the cytosol. L-glutamate 5-semialdehyde dehydratase (spontaneous), encoded by thrL [S0001].
- 1-Pyrroline-5-carboxylate + 2 H+ + NADPH => NADP+ + L-Proline in the cytosol. Pyrroline-5-carboxylate reductase (EC 1.5.1.2), encoded by proC [S0330].
- FAD + L-Proline => 1-Pyrroline-5-carboxylate + FADH2 + H+ in the cytosol. Proline dehydrogenase (EC 1.5.-.-, 1.5.99.8), encoded by putA.
- 1-Pyrroline-5-carboxylate + 2 H2O + NAD+ => L-Glutamate + H+ + NADH in the cytosol. 1-pyrroline-5-carboxylate dehydrogenase (EC 1.5.1.12, 1.2.1.88), encoded by putA.
- ATP + L-Glutamate => ADP + L-Glutamate 5-phosphate in the cytosol. Glutamate 5-kinase (EC 2.7.2.11), encoded by proB [S0313].
- L-Glutamate 5-phosphate + H+ + NADPH => L-Glutamate 5-semialdehyde + NADP+ + Phosphate in the cytosol. Glutamate-5-semialdehyde dehydrogenase (EC 1.2.1.41), encoded by proA [S0314].
- 2-keto-4-methylthiobutyrate + L-Glutamate => 2-Oxoglutarate + L-Methionine in the cytosol. 2-keto-4-methylthiobutyrate transamination (EC 2.6.1.57, 2.6.1.5), encoded by tyrB [S3579].
- 2-Oxoglutarate + N2-Succinyl-L-ornithine => L-Glutamate + N2-Succinyl-L-glutamate 5-semialdehyde in the cytosol. Succinylornithine transaminase (EC 2.6.1.81), encoded by astC.
- H2O + NAD+ + N2-Succinyl-L-glutamate 5-semialdehyde => 2 H+ + NADH + N2-Succinyl-L-glutamate in the cytosol. Succinylglutamic semialdehyde dehydrogenase (EC 1.2.1.71), encoded by S1597.
- H2O + N2-Succinyl-L-glutamate => L-Glutamate + Succinate in the cytosol. Succinylglutamate desuccinylase (EC 3.5.1.96), encoded by ydjS [S1599].
- H+ + NADH + Succinic semialdehyde <=> Gamma-hydroxybutyrate + NAD+ in the cytosol. Gamma-hydroxybutyrate dehydrogenase (NADH) (EC 1.1.1.61), encoded by yihU [S3792].
- H2O + NAD+ + Succinic semialdehyde => 2 H+ + NADH + Succinate in the cytosol. Succinate-semialdehyde dehydrogenase (NAD) (EC 1.2.1.16, 1.2.1.24), encoded by sad.
- H2O + NADP+ + Succinic semialdehyde => 2 H+ + NADPH + Succinate in the cytosol. Succinate-semialdehyde dehydrogenase (NADP) (EC 1.2.1.79, 1.2.1.16), encoded by sad.
- S-Adenosylmethioninamine + Putrescine => 5-Methylthioadenosine + H+ + Spermidine in the cytosol. Spermidine synthase (EC 2.5.1.16), encoded by speE [S0120].
- 5-Methylthioadenosine + H2O => 5-Methylthio-D-ribose + Adenine in the cytosol. Methylthioadenosine nucleosidase (EC 3.2.2.9, 3.2.2.16), encoded by pfs [S0154].
- ATP + Reduced glutathione + Spermidine => ADP + Glutathionylspermidine + H+ + Phosphate in the cytosol. Glutathionylspermidine synthetase (EC 6.3.1.8, 6.3.1.9), encoded by gsp [S3236].
- Glutathionylspermidine + H2O => Reduced glutathione + Spermidine in the cytosol. Glutathionylspermidine amidase (EC 3.5.1.-, 3.5.1.78), encoded by gsp [S3236].
- Carbamoyl phosphate + Ornithine <=> L-Citrulline + H+ + Phosphate in the cytosol. Ornithine carbamoyltransferase (EC 2.1.3.3), encoded by argI [S4496].
- L-Aspartate + ATP + L-Citrulline => AMP + N(omega)-(L-Arginino)succinate + H+ + Diphosphate in the cytosol. Argininosuccinate synthase (EC 6.3.4.5), encoded by argG [S3430].
- N(omega)-(L-Arginino)succinate <=> L-Arginine + Fumarate in the cytosol. Argininosuccinate lyase (EC 4.3.2.1), encoded by argH [S3709].
- L-Arginine + H+ => Agmatine + CO2 in the cytosol. Arginine decarboxylase (EC 4.1.1.19), encoded by adiA [S3624].
- Agmatine + H2O => Putrescine + Urea in the cytosol. Agmatinase (EC 3.5.3.11), encoded by speB [S3129].
- L-Arginine + Succinyl-CoA => CoA + H+ + N2-Succinyl-L-arginine in the cytosol. Arginine succinyltransferase (EC 2.3.1.109), encoded by S1596.
- 2 H2O + 2 H+ + N2-Succinyl-L-arginine => CO2 + 2 Ammonium + N2-Succinyl-L-ornithine in the cytosol. Succinylarginine dihydrolase (EC 3.5.3.23), encoded by astB.
- S-Adenosyl-L-methionine + H+ => S-Adenosylmethioninamine + CO2 in the cytosol. Adenosylmethionine decarboxylase (EC 4.1.1.50), encoded by speD [S0119].
- 1,5-Diaminopentane + S-Adenosylmethioninamine => 5-Methylthioadenosine + H+ + N-3-aminopropyl-1,5-diaminopentane in the cytosol. Aminopropylcadaverine synthase (EC 2.5.1.16), encoded by speE [S0120].
- H2O + L-Prolinylglycine => Glycine + L-Proline in the cytosol. Aminopeptidase (pro-gly), encoded by pepA [S4490] or pepD [S0306] or pepB [S2742] or pepN [S0993].
- L-Arginine + H+ => Agmatine + CO2 in the periplasm. Arginine decarboxylase (EC 4.1.1.19), encoded by speA [S3133].
- 2 ATP + L-Glutamine + H2O + Bicarbonate => 2 ADP + Carbamoyl phosphate + L-Glutamate + 2 H+ + Phosphate in the cytosol. Carbamoyl-phosphate synthase (glutamine-hydrolysing) (EC 6.3.5.5), encoded by carA [S0031] and carB [S0032].

Genes: argB, argA, argE, gabT, goaG, astC, argD, S1905, speD, pepA, pepD, pepB, pepN, speB, speE, argC, adiA, speA, argH, argG, carA, carB, S1596, proA, gsp, yihU, proB, pfs, speC, proC, ygjG, ydjS, S1597, astB, argI, sad, putA, tyrB, thrL

Subsystem: Arginine and Proline Metabolism